Pathway figure: Cholesterol synthesis pathway
Paper: Cholesterol Metabolism in Pancreatic Cancer. Artur Rebelo, et al. Cancers (Basel). 2023 Nov;15(21). PMC10650553, F1

Caption: The cholesterol synthesis pathway. Enzymes involved in the reaction are colored in blue, and inhibitors and inhibition symbols are colored in red. Enzymes involved in ketone body biosynthesis, such as HMG-CoA lyase and β-hydroxybutylate dehydrogenase, are also included in the figure. ACAT: acetoacetyl-CoA thiolase; HMG-CoA: 3-hydroxy-3methylglutaryl-CoA.
